Caption: . Model for emericellamide A (1) biosynthesis.
Paper: Molecular genetic mining of the Aspergillus secondary metabolome: Discovery of the emericellamide biosynthetic pathway. Yi-Ming Chiang, et al. Chem Biol. ;15(6):527-532. PMC2494592, F3
Pathway figure: Molecular genetic mining of the Aspergillus secondary metabolome: Discovery of the emericellamide biosynthetic pathway
